Mepartricin (USAN/INN)
KEGG drug D04921

Efficacy:
* Antifungal, Antiprotozoal

Classification:
* Anatomical Therapeutic Chemical (ATC) classification > A ALIMENTARY TRACT AND METABOLISM > A01 STOMATOLOGICAL PREPARATIONS > A01A STOMATOLOGICAL PREPARATIONS > A01AB Antiinfectives and antiseptics for local oral treatment > A01AB16 Mepartricin
* Anatomical Therapeutic Chemical (ATC) classification > D DERMATOLOGICALS > D01 ANTIFUNGALS FOR DERMATOLOGICAL USE > D01A ANTIFUNGALS FOR TOPICAL USE > D01AA Antibiotics > D01AA06 Mepartricin
* Anatomical Therapeutic Chemical (ATC) classification > G GENITO URINARY SYSTEM AND SEX HORMONES > G01 GYNECOLOGICAL ANTIINFECTIVES AND ANTISEPTICS > G01A ANTIINFECTIVES AND ANTISEPTICS, EXCL. COMBINATIONS WITH CORTICOSTEROIDS > G01AA Antibiotics > G01AA09 Mepartricin
* Anatomical Therapeutic Chemical (ATC) classification > G GENITO URINARY SYSTEM AND SEX HORMONES > G04 UROLOGICALS > G04C DRUGS USED IN BENIGN PROSTATIC HYPERTROPHY > G04CX Other drugs used in benign prostatic hypertrophy > G04CX03 Mepartricin
* Antimicrobials > Antifungals > Cell membrane function inhibitor > Polyene macrolide

Comment:
* Polyene
* ATC code: A01AB16 D01AA06 G01AA09 G04CX03

Cross-references:
* CAS: 11121-32-7
* PubChem: 47206674
* NIKKAJI: J649.027A
